# transcription antitermination protein NusB
KEGG ortholog K03625
Symbol: nusB

Functional classification:
  KEGG Orthology (KO) > Brite Hierarchies > Protein families: genetic information processing > Transcription machinery
  KEGG Orthology (KO) > Brite Hierarchies > Protein families: genetic information processing > Ribosome biogenesis
  Transcription machinery > Prokaryotic type > Bacterial type > Other transcription-related factors > RNA polymerase-associated proteins
  Ribosome biogenesis > Prokaryotic type > rRNA transcription factors

Genes in model organisms:
  Escherichia coli K-12 MG1655: nusB
  Bacillus subtilis subsp. subtilis 168: nusB
  Mycobacterium tuberculosis H37Rv: nusB
  Pseudomonas aeruginosa PAO1: nusB
  Synechocystis sp. PCC 6803: nusB

Cross-references:
  COG: COG0781

References:
  Torres M et al. In vivo effect of NusB and NusG on rRNA transcription antitermination. J Bacteriol 186:1304-10 (2004) doi:10.1128/JB.186.5.1304-1310.2004
  Swindle J et al. The nucleotide sequence of the Escherichia coli K12 nusB (groNB) gene. Nucleic Acids Res 12:4977-85 (1984) PMID:6330693
